# Endoplasmic reticulum resident protein 44 (gene ERP44, UniProt Q9BS26, HMDBP08091, locus 9q31.1); also called ER protein 44, ERp44, Thioredoxin domain-containing protein 4

Organism: Homo sapiens
Location: Endoplasmic reticulum lumen
General function: Involved in cell redox homeostasis
Specific function: Mediates thiol-dependent retention in the early secretory pathway, forming mixed disulfides with substrate proteins through its conserved CRFS motif. Inhibits the calcium channel activity of ITPR1. May have a role in the control of oxidative protein folding in the endoplasmic reticulum. Required to retain ERO1L and ERO1LB in the endoplasmic reticulum
Domains: Thioredoxin (PF00085)

## Associated metabolites
Calcium

## Gene Ontology
Process: cell redox homeostasis; cellular homeostasis; cellular process

## References
PMID 14702039, PMID 15489334, PMID 15164053, PMID 12975309, PMID 9628581, PMID 15652484, PMID 11921445, PMID 11847130, PMID 14517240, PMID 18552768